MNXR147720: N-acylneuraminate cytidylyltransferase

Reaction: CTP + N-Acylneuraminate = diphosphate + CMP-N-acylneuraminate
Not balanced or not checked.
Compounds:
- CTP (MNXM1103718; chebi:37563), C9H12N3O14P3, charge -4, SMILES NC1=NC(=O)N([C@@H]2O[C@H](COP(=O)([O-])OP(=O)([O-])OP(=O)([O-])[O-])[C@@H](O)[C@H]2O)C=C1
- N-Acylneuraminate (MNXM731945; sabiorkM:5149), C10H16NO9*, charge 0, SMILES [*]C(=O)NC1C(O)CC(O)(C(=O)O)OC1C(O)C(O)CO
- diphosphate (MNXM11; chebi:33019), HO7P2, charge -3, SMILES [H]OP(=O)([O-])OP(=O)([O-])[O-]
- CMP-N-acylneuraminate (MNXM733196; sabiorkM:2235), C19H28N4O16P*, charge 0, SMILES [*]C(=O)NC1C(O)CC(OP(=O)(O)OCC2OC(N3C=CC(N)=NC3=O)C(O)C2O)(C(=O)O)OC1C(O)C(O)CO
EC numbers: 2.7.7.43 (N-acylneuraminate cytidylyltransferase)

The same reaction in each source database:
- SABIO-RK 2505: CTP + N-Acylneuraminate = Diphosphate + CMP-N-acylneuraminate
